MNXR122038: reaction in the MetaNetX namespace

Reaction: a dihydroceramide + phosphatidylinositol 40:3(1-) = a 1,2-diacyl-sn-glycerol + an N-acylsphinganine-(1D-myo-inositol)
Not balanced or not checked.
EC numbers: 2.7.1

The same reaction in each source database:
- MetaCyc RXN-7795: a 1-phosphatidyl-1D-myo-inositol + a dihydroceramide => an inositol phosphodihydroceramide + a 1,2-diacyl-sn-glycerol
